Curated chemical-gene interactions, Comparative Toxicogenomics Database
Organism: Homo sapiens

The compound results in decreased phosphorylation of protein:
- MAPK1, MAPK3 (PMID 15964118)

The compound results in increased expression of protein:
- BAX (PMID 15964118)

The compound results in decreased expression of protein:
- BCL2 (PMID 15964118)

The compound results in increased activity of protein:
- CASP3 (PMID 15964118)

The compound results in increased cleavage of protein:
- PARP1 (PMID 15964118)

The compound results in decreased activity of protein:
- PDE5A (PMID 15769121)

Interactions in context:
- the compound inhibits the reaction [[Lipopolysaccharides co-treated with Adenosine Triphosphate] results in increased cleavage of and results in increased secretion of CASP1 protein] (PMID 38135199)
- 2-(2-amino-3-methoxyphenyl)-4H-1-benzopyran-4-one promotes the reaction [the compound results in increased activity of CASP3 protein] (PMID 15964118)
- SB 203580 inhibits the reaction [the compound results in increased activity of CASP3 protein] (PMID 15964118)
- the compound inhibits the reaction [[Lipopolysaccharides co-treated with Adenosine Triphosphate] results in decreased expression of HMOX1 protein] (PMID 38135199)
- SR18292 inhibits the reaction [the compound inhibits the reaction [[Lipopolysaccharides co-treated with Adenosine Triphosphate] results in decreased expression of HMOX1 protein]] (PMID 38135199)
- 2-(1,3-benzodioxol-5-yl)-N-(5-methyl-4-(1-(2-methylbenzoyl)-2,3-dihydroindol-5-yl)-1,3-thiazol-2-yl)acetamide inhibits the reaction [the compound inhibits the reaction [[Lipopolysaccharides co-treated with Adenosine Triphosphate] results in increased cleavage of and results in increased secretion of IL1B protein]] (PMID 38135199)
- the compound inhibits the reaction [[Lipopolysaccharides co-treated with Adenosine Triphosphate] results in increased cleavage of and results in increased secretion of IL1B protein] (PMID 38135199)
- SR18292 inhibits the reaction [the compound inhibits the reaction [[Lipopolysaccharides co-treated with Adenosine Triphosphate] results in increased cleavage of and results in increased secretion of IL1B protein]] (PMID 38135199)
- the compound results in increased expression of and results in increased phosphorylation of MAPK14 protein (PMID 15964118)
- the compound inhibits the reaction [[Lipopolysaccharides co-treated with Adenosine Triphosphate] inhibits the reaction [PPARGC1A protein binds to NFE2L2 protein]] (PMID 38135199)
- the compound inhibits the reaction [[Lipopolysaccharides co-treated with Adenosine Triphosphate] results in decreased expression of NFE2L2 protein] (PMID 38135199)
- SR18292 inhibits the reaction [the compound inhibits the reaction [[Lipopolysaccharides co-treated with Adenosine Triphosphate] results in decreased expression of NFE2L2 protein]] (PMID 38135199)
- 2-(1,3-benzodioxol-5-yl)-N-(5-methyl-4-(1-(2-methylbenzoyl)-2,3-dihydroindol-5-yl)-1,3-thiazol-2-yl)acetamide inhibits the reaction [the compound inhibits the reaction [[Lipopolysaccharides co-treated with Adenosine Triphosphate] results in increased expression of NLRP3 protein]] (PMID 38135199)
- the compound inhibits the reaction [[Lipopolysaccharides co-treated with Adenosine Triphosphate] results in increased expression of NLRP3 protein] (PMID 38135199)
- SR18292 inhibits the reaction [the compound inhibits the reaction [[Lipopolysaccharides co-treated with Adenosine Triphosphate] results in increased expression of NLRP3 protein]] (PMID 38135199)
- the compound inhibits the reaction [[PDGFA protein binds to PDGFB protein] which results in increased abundance of Reactive Oxygen Species] (PMID 16921400)
- the compound inhibits the reaction [[Lipopolysaccharides co-treated with Adenosine Triphosphate] results in decreased expression of PPARGC1A protein] (PMID 38135199)
- the compound inhibits the reaction [[Lipopolysaccharides co-treated with Adenosine Triphosphate] results in increased expression of PYCARD protein] (PMID 38135199)

Effects on cell and tissue processes:
- the compound inhibits the reaction [[[Lipopolysaccharides co-treated with Adenosine Triphosphate] affects reactive oxygen species metabolic process] which results in increased abundance of Reactive Oxygen Species], in Kidney, Cell Line (PMID 38135199)
- the compound inhibits the reaction [[Lipopolysaccharides co-treated with Adenosine Triphosphate] affects regulation of mitochondrial membrane potential], in Kidney, Cell Line (PMID 38135199)

Compound: malvidin (MeSH C065861)
